Automatic matches of the figure's words to Homo sapiens gene names (unchecked): CASP12, ABCB1, BCL2, CASP4, NFKB1, CASP9, CASP14, REL, CASP2, CASP5, RELB, CASP1, BAX, NFKB2, CASP6, RELA, TFPI, CASP8, CASP3, CASP7, CASP10

Caption: The results suggest that P-gp overexpression not only increases EPI efflux, but also increases Beclin 1 expression and induces autophagy in EPI-R cells. The enhanced autophagy inactivates the NF-κB pathway through multiple targets to reduce apoptosis. This P-gp-autophagy-NF-κB pathway of inducing EPI resistance is defined by red arrows (as compared to effect of EPI on genomic DNA defined by black arrows). Key questions to this model are: 1) how is enhanced autophagy induced and role of P-gp in the process (red dot line) and 2) how does enhanced autophagy inhibit NF-κB pathway (blue dot line)?
Paper: Enhanced Autophagy reveals vulnerability of P-gp mediated Epirubicin Resistance in Triple Negative Breast Cancer Cells. Li-han Zhang, et al. Apoptosis. ;21(4):473-488. PMC4915730, F7
Pathway figure: Enhanced Autophagy reveals vulnerability of P-gp mediated Epirubicin Resistance in Triple Negative Breast Cancer Cells
